Possible Homo sapiens genes, matched automatically to the figure's text: CXCR3, CCR9, CXCL16, CXCL9, CXCL10, CXCL11, CXCR6, CCR5, CCR6, CCL25, CCL20, CCL22, CCR4
Possible Mus musculus genes, matched automatically to the figure's text: Cxcr3, Ccr9, Cxcl16, Cxcl9, Cxcl10, Cxcl11, Cxcr6, Ccr5, Ccr6, Ccl25, Ccl20, Ccl22, Ccr4

Caption: T lymphocyte migration, position and survival in human liver. Hepatic T cells consist of effector CD8 T cells and CD4 T helper cells (Th). These cells are constantly controlled by regulatory T cells (Treg) to maintain hepatic tolerance. Both effector T cells and regulatory T cells are recruited by chemokine receptor, CXCR3. Chemokine CXCL9, 10 and 11 are ligands for CXCR3 and these ligands are expressed on inflamed hepatic sinusoids. In the context of inflammatory bowel diseases, gut homing lymphocytes (mainly Th17 and CD8 cells) which express CCR9 are recruited to PSC liver via chemokine CCL25 which is the ligand for CCR9 receptor and is expressed on inflamed hepatic sinusoidal endothelium. Thus, the CXCR3-CXCL9-11 pathway is crucial for T cell recruitment to inflamed AIH and PBC livers and CCR9-CCL25 axis is essential of gut homing lymphocyte migration to PSC livers. Once T cells are recruited, their positioning around hepatic parenchyma cells (hepatocytes), epithelial cells (biliary epithelium) and professional antigen-presenting dendritic cells also depends on chemokines. Both inflamed hepatocytes and biliary epithelium secrete CXCL9, 10 and 11 chemokines which position CXCR3+CD8 T cells, Th1, Th17 and Treg to localise around inflamed hepatocytes and biliary epithelium. Inflamed biliary epithelium secretes CCL20 and attracts CCR6 expressing Th17 cells. Intrahepatic dendritic cells secrete CCL22 thus CCR4 expressing Treg reside in close proximity to exert their suppressive function together. Hepatic effector T cells (CD8, Th1 and Th17) secrete IL-2, which is crucial not only for autocrine survival of these effector T cells but also for Treg which highly express IL-2 receptor, CD25. Intrahepatic IL-2 level has been reported to be minimal due to continuous consumption of IL-2 pool by immune cells including Treg for their survival
Paper: Challenges and opportunities in achieving effective regulatory T cell therapy in autoimmune liver disease. N. Richardson, et al. Semin Immunopathol. 2022;44(4):461-474. PMC9256571, F1
Pathway figure: Challenges and opportunities in achieving effective regulatory T cell therapy in autoimmune liver disease
